Organism: Homo sapiens

Ligands in cell-cell communication lists:
- OSM (Oncostatin-M): listed by Baccin 2019 (via LIANA), CellCall (via LIANA), CellTalkDB, ConnectomeDB2025, EMBRACE (via LIANA), Guide to Pharmacology (via LIANA), HPMR (via LIANA), Kirouac 2010 (via LIANA), LRdb, NicheNet v1, NicheNet v2, OmniPath ligrecextra, Pavlicev 2017, Qiao 2014, Ramilowski 2015, Raredon 2019, connectomeDB2020, iTALK; secreted ligand; literature supported; stimulation; Interleukins; PMID 8999038, 10997905, 16286453, 10854424, 23331499
- IL31 (Interleukin-31): listed by CellTalkDB, ConnectomeDB2025, Guide to Pharmacology (via LIANA), HPMR (via LIANA), LRdb, NicheNet v1, NicheNet v2, OmniPath ligrecextra, Ramilowski 2015, connectomeDB2020, iTALK; secreted ligand; literature supported; stimulation; cytokine; PMID 15184896, 16286453, 15194700, 23331499
- LAMA1 (Laminin subunit alpha-1): listed by NicheNet v1; predicted
- oncostatin M (OSM): listed by Kirouac 2010

Receptor: OSMR
Protein name: Oncostatin-M-specific receptor subunit beta